Gbx1 (MGI:MGI:95667)
Organism: Mus musculus
Type: Gene Ontology causal activity model

Annotated activities:
- Gbx1 acts causally upstream of or within spinal cord motor neuron differentiation (occurs in spinal cord) [mutant phenotype: PMID 23418536]
- Gbx1 acts causally upstream of or within neuron fate commitment (occurs in spinal cord dorsal horn; results in commitment to GABAergic interneuron) [mutant phenotype: PMID 24010020]
- Gbx1 acts causally upstream of or within proprioception [mutant phenotype: PMID 23418536]
- Gbx1 acts causally upstream of or within sensory neuron axon guidance (occurs in spinal cord) [mutant phenotype: PMID 23418536]
- Gbx1 acts causally upstream of or within adult walking behavior [mutant phenotype: PMID 23418536]
Other statements:
- Gbx1 (located in nucleus) [direct assay: PMID 24010020]